Pathway figure: Simplified diagram of the Hippo pathway
Paper: Current Research on the Control Mechanisms of Cell Survival and Proliferation as Potential Interaction Sites with Pentacyclic Triterpenoids in Ovarian Cancer. Arkadiusz Orchel, et al. Int J Mol Sci. 2025 Dec;26(23). PMC12691802, F14
Candidate Homo sapiens genes, from OCR of the figure and alias matching: MST1, SAV1, LATS1, LATS2, TEAD1, TEAD4, TEAD2, TEAD3, BCL2

Caption: Simplified diagram of the Hippo pathway. Phosphorylation of LATS1/2, thanks to the activity of MST1/2 and SAV1, leads to phosphorylation of YAP/TAZ, which retains this complex in the cytoplasm. Inhibition of Hippo signaling leads to translocation of unphosphorylated YAP/TAZ to the nucleus, binding TEADs, and initiating the expression of genes regulating proliferation, apoptosis, and EMT. The arrow indicates a stimulating effect. The crossed arrows indicate an inhibition
